Organism: Deinococcus geothermalis (strain DSM 11300 / CIP 105573 / AG-3a)

Sub-pathway: 5-aminolevulinate from L-glutamyl-tRNA(Glu)
Step 1 of 2: Glutamyl-tRNA reductase, gene hemA (Dgeo_2128), UniProt Q1IWG2, EC 1.2.1.70
  (S)-4-amino-5-oxopentanoate + tRNA(Glu) + NADP(+) = L-glutamyl-tRNA(Glu) + NADPH + H(+) [RHEA:12344]
  Evidence for the pathway: by sequence model
Step 2 of 2: Glutamate-1-semialdehyde 2,1-aminomutase, gene hemL (Dgeo_1942), UniProt Q1IWZ8, EC 5.4.3.8
  (S)-4-amino-5-oxopentanoate = 5-aminolevulinate [RHEA:14265]
  Cofactors: pyridoxal 5'-phosphate
  Location: Cytoplasm
  Evidence for the pathway: by sequence model

Sub-pathway: coproporphyrinogen-III from 5-aminolevulinate
Step 2 of 4: Porphobilinogen deaminase, gene hemC (Dgeo_0093), UniProt Q1J288, EC 2.5.1.61
  4 porphobilinogen + H2O = hydroxymethylbilane + 4 NH4(+) [RHEA:13185]
  Cofactors: dipyrromethane
  Function: Tetrapolymerization of the monopyrrole PBG into the hydroxymethylbilane pre-uroporphyrinogen in several discrete steps.
  Evidence for the pathway: by sequence model

Pathway: protoporphyrin-IX biosynthesis (porphyrin-containing compound metabolism) in Deinococcus geothermalis (strain DSM 11300 / CIP 105573 / AG-3a).
